EC 1.3.99.33: urocanate reductase

Reaction catalysed:
- dihydrourocanate + A = urocanate + AH2
Comments:
- The enzyme functions as part of an anaerobic electron transfer chain that utilizes urocanate as the terminal electron acceptor.
- The activity has been demonstrated with the artificial donor reduced methyl viologen.
Class: Oxidoreductases (EC 1.-.-.-) > Acting on the CH-CH group of donors (EC 1.3.-.-) > With other acceptors (EC 1.3.99.-)
Rhea reactions: dihydrourocanate + A = urocanate + AH2 (RHEA:36059)
Cofactors recorded on its proteins: FAD (6), FMN (6)

Swiss-Prot proteins (6 in 6 organisms):
- Eggerthella lenta (strain ATCC 25559 / DSM 2243 / CCUG 17323 / JCM 9979 / KCTC 3265 / NCTC 11813 / VPI 0255 / 1899 B) (Eubacterium lentum): urdA (C8WLE3)
- Lactiplantibacillus plantarum (strain ATCC BAA-793 / NCIMB 8826 / WCFS1) (Lactobacillus plantarum): urdA (F9UNH3)
- Limosilactobacillus fermentum (strain NBRC 3956 / LMG 18251) (Lactobacillus fermentum): urdA (B2GCE0)
- Shewanella oneidensis (strain ATCC 700550 / JCM 31522 / CIP 106686 / LMG 19005 / NCIMB 14063 / MR-1): urdA (Q8CVD0)
- Streptococcus mutans serotype c (strain ATCC 700610 / UA159): urdA (Q8DW88)
- Streptococcus parasanguinis (strain ATCC 15912 / DSM 6778 / CIP 104372 / LMG 14537): urdA (F8DIF2)
